KALRN (Homo sapiens): relations recorded in Comparative Toxicogenomics Database
This database curates links between chemicals and genes. Its gene-to-gene pairs are inferred by rule, often only because both genes are linked to the same chemical, so the cited papers may not show a direct effect.

KALRN has its state changed by CXCL8 [PMID 25435355, 28238931]; HSPA1A [PMID 25435355, 31730894].
KALRN is affected by 17beta-estradiol [PMID 31614463]; Aflatoxin B2 alpha [PMID 30157460]; Arsenic [PMID 25304211]; Arsenic Trioxide [PMID 20458559, 26705709]; CGP 52608 [PMID 28238834]; FR900359 [PMID 37730182]; S-(1,2-dichlorovinyl)-L-cysteine [PMID 35811015]; aflatoxin B1 [PMID 22100608, 30157460]; benzo[a]pyrene [PMID 21964900, 22228805, 25435355, 26238291, 27901495, 30157460 and 1 more]; benzo[a]pyrene diol epoxide I [PMID 26238291]; benzo[e]pyrene [PMID 30157460]; bisphenol A [PMID 31601247]; butanal [PMID 26079696]; caffeine [PMID 35688186]; cisplatin [PMID 27392435]; copper(II) sulfate [PMID 19549813]; doxorubicin [PMID 29803840]; hydrogen peroxide [PMID 20044591]; leflunomide [PMID 28988120]; lipopolysaccharide [PMID 35811015]; melphalan [PMID 22363485]; methapyrilene [PMID 30157460]; methotrexate [PMID 24449571]; nickel atom [PMID 25583101]; sodium arsenite [PMID 28589171].
KALRN is affected by sulindac sulfide [PMID 16184548]; thalidomide [PMID 32756504]; triadimefon [PMID 26705709]; trichostatin A [PMID 24935251, 27188386]; valproic acid [PMID 24935251, 25979313, 29154799]; vorinostat [PMID 27188386].
KALRN is in a complex with RORA.